Relations of Homo sapiens ASL in Comparative Toxicogenomics Database, through Pathway Commons
Gene-to-gene relations here were derived automatically, often by joining two papers through a shared chemical. They need not mean that one gene acts on the other.

ASL has its expression controlled by INS [PMID 28628672]; NOG [PMID 27188386]; PPARA [PMID 19710929]; TGFB1 [PMID 30165855].
ASL is affected by 17beta-estradiol [PMID 30165855]; 3-isobutyl-1-methyl-7H-xanthine [PMID 28628672]; 4,4'-sulfonyldiphenol [PMID 28628672]; 4-(N-nitrosomethylamino)-1-(3-pyridyl)butan-1-one [PMID 19038236]; Arsenic Trioxide [PMID 20458559]; CGP 52608 [PMID 28238834]; Lactic Acid [PMID 30851411]; Selenium [PMID 19244175]; acetylsalicylic acid [PMID 15928584]; acrylamide [PMID 32763439]; aflatoxin B1 [PMID 19770486, 20106945, 27153756]; all-trans-retinoic acid [PMID 16012519, 17218384]; aristolochic acid A [PMID 33212167]; benzo[a]pyrene [PMID 27901495, 32234424]; benzo[a]pyrene diol epoxide I [PMID 19150397]; bisphenol A [PMID 28628672, 34186270]; bisphenol F [PMID 28628672]; boron molecular entity [PMID 30684454]; carbamazepine [PMID 24752500]; cisplatin [PMID 27594783]; cobalt dichloride [PMID 19320972, 19376846, 24386269, 24612858]; copper(II) sulfate [PMID 18579281, 19549813]; crocidolite asbestos [PMID 29523930]; cyclosporin A [PMID 20106945, 27989131]; dexamethasone [PMID 28628672].
ASL is affected by diazinon [PMID 22964155]; diclofenac [PMID 24752500]; dorsomorphin [PMID 27188386]; indometacin [PMID 28628672]; ivermectin [PMID 32959892]; pirinixic acid [PMID 19710929]; sarin [PMID 19522546]; silicon dioxide [PMID 25895662]; sodium arsenite [PMID 34032870]; valproic acid [PMID 15901671, 23179753, 26272509, 27188386, 28001369].
ASL is in a complex with RORA.